Pathway: riboflavin biosynthesis
Organism: Lactiplantibacillus plantarum (strain ATCC BAA-793 / NCIMB 8826 / WCFS1) (Lactobacillus plantarum)

Class: Cofactor biosynthesis

Sub-pathway: riboflavin from 2-hydroxy-3-oxobutyl phosphate and 5-amino-6-(D-ribitylamino)uracil
Step 1 of 2: 6,7-dimethyl-8-ribityllumazine synthase, gene ribH (lp_1438), UniProt Q88X16, EC 2.5.1.78
  (2S)-2-hydroxy-3-oxobutyl phosphate + 5-amino-6-(D-ribitylamino)uracil = 6,7-dimethyl-8-(1-D-ribityl)lumazine + phosphate + 2 H2O + H(+) [RHEA:26152]
  Function: Catalyzes the formation of 6,7-dimethyl-8-ribityllumazine by condensation of 5-amino-6-(D-ribitylamino)uracil with 3,4-dihydroxy-2-butanone 4-phosphate. This is the penultimate step in the biosynthesis of riboflavin.
  Evidence for the pathway: by sequence model
